Bensulide
KEGG compound C18703

Properties:
  Formula: C14H24NO4PS3
  Exact mass: 397.0605
  Mol weight: 397.52

Classification:
  Pesticides > Pesticides > Herbicides > Organophosphorus herbicides

Cross-references:
  CAS: 741-58-2
  PubChem: 124489377
  ChEBI: 81899
